4-tert-octylphenol
Ictalurus punctatus, Comparative Toxicogenomics Database, MeSH C105260

4-tert-octylphenol binds to protein:
- ESR1, ESR2 (PMID 19913605)
